AMY2B (Homo sapiens): relations recorded in HumanCyc
Pathway Commons derived these pairs by rule from the database's reactions. Any PMIDs belong to those reactions, and may not test the pair.

AMY2B controls consumption of starch.
AMY2B controls production of alpha-D-Glcp-(1->4)-alpha-D-Glcp-(1->4)-alpha-D-Glcp-(1->4)-alpha-D-Glcp-(1->4)-alpha-D-Glcp-(1->4)-D-Glcp.